Participants:
- 3-oxo-(12Z,15Z,18Z,21Z,24Z,27Z)-triacontahexaenoyl-CoA [(12Z,15Z,18Z,21Z,24Z,27Z)-3-oxotriacontahexaenoyl-CoA(4−)]: CHEBI:74313; formula C51H76N7O18P3S, charge -4; SMILES CC/C=C\C/C=C\C/C=C\C/C=C\C/C=C\C/C=C\CCCCCCCCC(=O)CC(=O)SCCNC(=O)CCNC(=O)[C@H](O)C(C)(C)COP(=O)([O-])OP(=O)([O-])OC[C@H]1O[C@@H](n2cnc3c(N)ncnc32)[C@H](O)[C@@H]1OP(=O)([O-])[O-]
- NADPH [NADPH(4−)]: CHEBI:57783; formula C21H26N7O17P3, charge -4; SMILES NC(=O)C1=CN([C@@H]2O[C@H](COP(=O)([O-])OP(=O)([O-])OC[C@H]3O[C@@H](n4cnc5c(N)ncnc54)[C@H](OP(=O)([O-])[O-])[C@@H]3O)[C@@H](O)[C@H]2O)C=CC1
- H(+) [hydron]: CHEBI:15378; formula H, charge 1; SMILES [H+]
- (3R)-hydroxy-(12Z,15Z,18Z,21Z,24Z,27Z)-triacontahexaenoyl-CoA [(3R,12Z,15Z,18Z,21Z,24Z,27Z)-3-hydroxytriacontahexaenoyl-CoA(4−)]: CHEBI:76496; formula C51H78N7O18P3S, charge -4; SMILES CC/C=C\C/C=C\C/C=C\C/C=C\C/C=C\C/C=C\CCCCCCCC[C@@H](O)CC(=O)SCCNC(=O)CCNC(=O)[C@H](O)C(C)(C)COP(=O)([O-])OP(=O)([O-])OC[C@H]1O[C@@H](n2cnc3c(N)ncnc32)[C@H](O)[C@@H]1OP(=O)([O-])[O-]
- NADP(+) [NADP(3−)]: CHEBI:58349; formula C21H25N7O17P3, charge -3; SMILES NC(=O)c1ccc[n+]([C@@H]2O[C@H](COP(=O)([O-])OP(=O)([O-])OC[C@H]3O[C@@H](n4cnc5c(N)ncnc54)[C@H](OP(=O)([O-])[O-])[C@@H]3O)[C@@H](O)[C@H]2O)c1
Reaction SMILES (left to right): CC/C=C\C/C=C\C/C=C\C/C=C\C/C=C\C/C=C\CCCCCCCCC(=O)CC(=O)SCCNC(=O)CCNC(=O)[C@H](O)C(C)(C)COP(=O)([O-])OP(=O)([O-])OC[C@H]1O[C@@H](N2C=NC3=C2N=CN=C3N)[C@H](O)[C@@H]1OP(=O)([O-])[O-].NC(=O)C1=CN([C@@H]2O[C@H](COP(=O)([O-])OP(=O)([O-])OC[C@H]3O[C@@H](N4C=NC5=C4N=CN=C5N)[C@H](OP(=O)([O-])[O-])[C@@H]3O)[C@@H](O)[C@H]2O)C=CC1.[H+]>>CC/C=C\C/C=C\C/C=C\C/C=C\C/C=C\C/C=C\CCCCCCCC[C@@H](O)CC(=O)SCCNC(=O)CCNC(=O)[C@H](O)C(C)(C)COP(=O)([O-])OP(=O)([O-])OC[C@H]1O[C@@H](N2C=NC3=C2N=CN=C3N)[C@H](O)[C@@H]1OP(=O)([O-])[O-].NC(=O)C1=CC=C[N+]([C@@H]2O[C@H](COP(=O)([O-])OP(=O)([O-])OC[C@H]3O[C@@H](N4C=NC5=C4N=CN=C5N)[C@H](OP(=O)([O-])[O-])[C@@H]3O)[C@@H](O)[C@H]2O)=C1
Status: approved, chemically balanced.

Literature: PMID:12482854

These participants make up RHEA:39599: 3-oxo-(12Z,15Z,18Z,21Z,24Z,27Z)-triacontahexaenoyl-CoA + NADPH + H(+) = (3R)-hydroxy-(12Z,15Z,18Z,21Z,24Z,27Z)-triacontahexaenoyl-CoA + NADP(+)
Gene Ontology function: GO:0018454 acetoacetyl-CoA reductase activity
Specific form of: a very-long-chain (3R)-3-hydroxyacyl-CoA + NADP(+) = a very-long-chain 3-oxoacyl-CoA + NADPH + H(+) (RHEA:48680)
